# Beta-hexosaminidase subunit alpha (HEXA, UniProt P06865)

Organism: Homo sapiens
EC: 3.2.1.52

## Reactions catalysed
Chitobiose + Water => 2 N-Acetyl-D-glucosamine

## Function
Responsible for the degradation of GM2 gangliosides, and a variety of other molecules containing terminal N-acetyl hexosamines, in the brain and other tissues. The form B is active against certain oligosaccharides. The form S has no measurable activity.